EC 2.1.2.10: aminomethyltransferase (BRENDA) (part 2 of 2)
Reaction: [protein]-S8-aminomethyldihydrolipoyllysine + tetrahydrofolate = [protein]-dihydrolipoyllysine + 5,10-methylenetetrahydrofolate + NH3

Protein in Pyrococcus horikoshii: strain OT3, expression in Escherichia coli [Lokanath 2004]; strain OT3 [Lokanath 2005]
Subunits in Pyrococcus horikoshii: dimer (2 * 46170, calculated) [Lokanath 2004]; dimer (crystallization data, cloverleaf-like orientation of protomer around a central hole) [Lokanath 2005]
Molecular weight in Pyrococcus horikoshii: 46170 Da (2 * 46170, calculated) [Lokanath 2004]; 75000 Da (dynamic light scattering) [Lokanath 2004]

Protein in Arabidopsis thaliana: ecotype Col-0 [Timm 2018]
Natural substrates and products in Arabidopsis thaliana: [protein]-S8-aminomethyldihydrolipoyllysine + tetrahydrofolate -> [protein]-dihydrolipoyllysine + 5,10-methylenetetrahydrofolate + NH3 [Timm 2018]
Function in Arabidopsis thaliana: physiological function (the enzyme is essential for photorespiration and one-carbon metabolism) [Timm 2018]
Source tissue in Arabidopsis thaliana: leaf (the enzyme is present in large excess over the other proteins of the glycine cleavage system in leaves) [Timm 2018]
Names used in Arabidopsis thaliana: glycine decarboxylase complex [Timm 2018]; T-protein [Timm 2018]

Protein in Mus musculus: studied in [Backofen 2002]
Natural substrates and products in Mus musculus: S-aminomethyldihydrolipoylprotein + (6S)-tetrahydrofolate -> dihydrolipoylprotein + (6R)-5,10-methylenetetrahydrofolate + NH3 (important enzyme in glycine metabolism) [Backofen 2002]
Substrates and products in Mus musculus: enzyme is a component of the glycine cleavage system which is composed of P-, H-, L- and T-protein, multienzyme complex [Backofen 2002]
Localisation in Mus musculus: mitochondrion [Backofen 2002]
Cloning in Mus musculus: cloning and sequencing of the Amt gene with 9 closely spaced exons that are contained within about 5 kb of genomic DNA, encoding a protein of 403 amino acids, cis-acting promoter is likely to be very short, Amt gene may be localized on chromosome 9F [Backofen 2002]

Protein in Thermotoga maritima: studied in [Lee 2004]
Reaction and mechanism in Thermotoga maritima: [protein]-S8-aminomethyldihydrolipoyllysine + tetrahydrofolate = [protein]-dihydrolipoyllysine + 5,10-methylenetetrahydrofolate + NH3 (tetrahydrofolate is bound near the center of the tripartite enzyme, lipoic acid is bound adjacent to the tetrahydrofolate binding pocket) [Lee 2004]
Crystal structure in Thermotoga maritima: apoform, tetrahydrofolate complex, folinic acid complex and lipoic acid complex of enzyme, homology model of human enzyme [Lee 2004]

Protein in Pyrococcus horikoshii OT-3: strain OT3, expression in Escherichia coli [Lokanath 2004]; strain OT3 [Lokanath 2005]

References:
[Backofen 2002] Backofen, B.; Leeb, T. Genomic organization of the murine aminomethyltransferase gene (Amt) (2002), DNA Seq., 13, 179-183.
[Lokanath 2004] Lokanath, N.K.; Kuroishi, C.; Okazaki, N.; Kunishima, N. Purification, crystallization and preliminary crystallographic analysis of the glycine-cleavage system component T-protein from Pyrococcus horikoshii OT3 (2004), Acta Crystallogr. Sect. D, 60, 1450-1452.
[Lee 2004] Lee, H.H.; Kim do, J.; Ahn, H.J.; Ha, J.Y.; Suh, S.W. Crystal structure of T-protein of the glycine cleavage system. Cofactor binding, insights into H-protein recognition, and molecular basis for understanding nonketotic hyperglycinemia (2004), J. Biol. Chem., 279, 50514-50523.
[Lokanath 2005] Lokanath, N.K.; Kuroishi, C.; Okazaki, N.; Kunishima, N. Crystal structure of a component of glycine cleavage system: T-protein from Pyrococcus horikoshii OT3 at 1.5 A resolution (2005), Proteins, 58, 769-773.
[Timm 2018] Timm, S.; Giese, J.; Engel, N.; Wittmiss, M.; Florian, A.; Fernie, A.R.; Bauwe, H. T-protein is present in large excess over the other proteins of the glycine cleavage system in leaves of Arabidopsis (2018), Planta, 247, 41-51 .